peroxisome
Organism: Homo sapiens
Source: HumanCellMap, localization

Members (211):
- AAAS, ABCB7, ABCD1, ABCD3, ACAA1, ACAD11, ACBD4, ACBD5, ACOT8, ACOX1, ACSL4, AKAP1, ALG5, ANKRD13C, APOL2, ARF1, ARF4, ARF5, ARMC10, ARMCX2, ARMCX3, ARMCX4, ATAD1, ATG2B, ATXN3, B3GALT6, BAX, BCL2L13, BNIP3, BNIP3L, C18orf32, CAT, CDC16, CDC23, CDKN2A, CEPT1, CISD1, COMTD1, CYB5B, CYB5R1, CYB5R3, DECR2, DERL1, DHRS1, DHRS4, DNAAF5, DNM1L, DPY19L3, ECI2, EHHADH
- ERN1, EXD2, FAM177A1, FANCD2, FANCI, FAR1, FAR2, FBXL4, FKBP8, FUNDC1, FUNDC2, FYN, GAPDH, GK, GNPAT, GPAM, GSTK1, HACL1, HK1, HK2, HSD17B11, HSD17B4, HSDL1, HUWE1, IPO5, IQCB1, LONP2, LRRC41, MAOA, MARCHF5, MAVS, MDN1, MFF, MFN1, MFN2, MIEF1, MIEF2, MIGA1, MIGA2, MLX, MMS19, MTARC1, MTARC2, MTCH1, MTCH2, MTFR1, MTFR1L, MTFR2, MTX1, MTX2
- MTX3, MUL1, MYO19, NAMPT, NCAPD2, NCAPG2, NME1, NME3, NT5C3A, NUBP2, NUDT12, OCIAD1, OCIAD2, ORC4, PELO, PEX1, PEX11A, PEX11B, PEX12, PEX13, PEX14, PEX16, PEX19, PEX3, PEX5, PEX6, PGS1, PHYH, PIK3AP1, PLD6, PPM1B, PRKAR2A, PRKAR2B, PRKCD, PRKCH, PRKCQ, PRKDC, PRR11, PTRH2, QSOX2, RAB14, RAB18, RAB1A, RAB1B, RAB21, RAB22A, RAB24, RAB27B, RAB2A, RAB31
- RAB34, RAB3B, RAB6A, RAB6B, RAB7A, RAB8A, RAB8B, RANBP6, RAP1A, RHOT1, RHOT2, RMDN2, RMDN3, RPGR, SAR1A, SAR1B, SARM1, SCP2, SGPL1, SKIC3, SLC25A17, SLC25A4, SLC25A46, STK25, STX17, SURF4, TDRKH, TECR, TELO2, TM9SF3, TMEM135, TMEM263, TMEM33, TMEM43, TMEM97, TNPO1, TNPO3, TOMM20, TOMM22, TOMM40, TOMM5, TOMM70, TRABD, TRAK1, TRAK2, TTC28, TTI1, TYSND1, UBE3A, UBE3C
- USP30, USP9X, VDAC1, VPS13A, VPS13D, WHAMM, WSB2, XPO1, XPO7, XPOT, ZMPSTE24